Insulin Pathway
Signed pathway graph from NCI-PID. Organism: Homo sapiens.

HRAS/GDP activates or gives rise to (+) HRAS/GTP
LRP activates or gives rise to (+) Insulin Receptor/Insulin
PI-4-5-P2 activates or gives rise to (+) PI-3-4-5-P3
TC10/GDP activates or gives rise to (+) TC10/GTP
cAMP activates or gives rise to (+) SGK1
SHC1 is released or formed from Insulin Receptor/Insuli/IRS1/GRB2/SHC/PTP1B
AKT1 activates or gives rise to (+) FOXO3; RPS6KB1; EIF4EBP1
RPS6KB1 activates or gives rise to (+) Insulin Receptor/Insuli/IRS1/GRB2/Shc
GRB2 is released or formed from Insulin Receptor/Insuli/IRS1/GRB2/SHC/PTP1B
SHIP activates or gives rise to (+) PI-3-4-P2
TC10/GTP/CIP4 is a complex of TRIP10, TC10/GTP
TC10/GTP/CIP4 activates or gives rise to (+) Par3/Par6; Atypical PKCs
TC10/GTP/CIP4/Exocyst is a complex of Exocyst, TC10/GTP/CIP4
IRS1 is released or formed from Insulin Receptor/Insuli/IRS1/GRB2/SHC/PTP1B
Insulin Receptor/Insulin/IRS1 is a complex of tumor necrosis factor-mediated signaling pathway, SHC1, IRS1, Insulin Receptor/Insulin
Insulin Receptor/Insulin/IRS1 activates or gives rise to (+) SHIP; CAV1; Insulin Receptor/Insulin/IRS1; PI3K
Insulin Receptor/Insulin/IRS1/Shp2 is a complex of SHP2, Insulin Receptor/Insulin/IRS1
Insulin Receptor/Insuli/IRS1/GRB2/Shc is a complex of SHIP, GRB2, SHC1, Insulin Receptor/Insulin/IRS1
Insulin Receptor/Insuli/IRS1/GRB2/SHC/Sos is a complex of SOS1, Insulin Receptor/Insuli/IRS1/GRB2/Shc
Insulin Receptor/Insuli/IRS1/GRB2/SHC/Sos activates or gives rise to (+) HRAS/GTP
Insulin Receptor/Insuli/IRS1/GRB2/SHC/Sos activates transcription of (+) H2O2
H2O2 activates or gives rise to (+) PTPN1
SHC/SHIP is a complex of SHIP, GRB2, SHC1, Insulin Receptor/Insulin/IRS1
SHC/SHIP inhibits (-) HRAS/GTP
Insulin Receptor/Insulin/IRS1/NCK2 is a complex of NCK2, Insulin Receptor/Insulin/IRS1
CBL/APS/CAP is a complex of Insulin Receptor/Insulin/IRS1, CAP, APS homodimer, CBL
CBL/APS/CAP/Crk-II is a complex of CRK-II, CBL/APS/CAP
CBL/APS/CAP/Crk-II/C3G is a complex of RAPGEF1, CBL/APS/CAP/Crk-II
CBL/APS/CAP/Crk-II/C3G activates or gives rise to (+) TC10/GTP
Insulin Receptor/Insuli/IRS1/GRB2/SHC/PTP1B is a complex of PTPN1, Insulin Receptor/Insuli/IRS1/GRB2/Shc
Insulin Receptor/Insulin is a complex of Insulin Receptor/Insuli/IRS1/GRB2/SHC/PTP1B, Insulin Receptor, INS
Insulin Receptor/Insulin activates or gives rise to (+) Insulin Receptor/Insulin
Insulin Receptor/Insulin activates transcription of (+) PTPN1
Insulin Receptor/Insulin/Shc is a complex of SHC1, IRS1, Insulin Receptor/Insulin
Insulin Receptor/Insulin/SHC/GRB10 is a complex of GRB10, Insulin Receptor/Insulin/Shc
Insulin Receptor/Insulin/SHC/GRB10 inhibits (-) DOK1
Insulin Receptor/Insulin/SHC/GRB2/Sos1 is a complex of SOS1, GRB2, Insulin Receptor/Insulin/Shc
Insulin Receptor/Insulin/SHC/GRB2/Sos1 activates or gives rise to (+) HRAS/GTP; DOK1
p62DOK/RasGAP is a complex of NCK1, RASA1, DOK1
p62DOK/RasGAP promotes (+) negative regulation of MAPKKK cascade (process)
Insulin Receptor/Insulin/IRS3 is a complex of IRS3, Insulin Receptor/Insulin
Insulin Receptor/Insulin/IRS3 activates or gives rise to (+) PI3K
PI3K activates or gives rise to (+) PI-3-4-5-P3
PI-3-4-5-P3 activates or gives rise to (+) PI-3-4-P2; Insulin Receptor/Insulin/GRB14/PDK1
Insulin Receptor/Insulin/GRB14/PDK1 is a complex of GRB14, Insulin Receptor/Insulin, PDPK1
Insulin Receptor/Insulin/GRB14/PDK1 activates or gives rise to (+) AKT1; AKT2; SGK1; Atypical PKCs
SGK1 activates or gives rise to (+) SGK1; FOXO3; ENaC
ENaC activates or gives rise to (+) Na+
PTPN1 is released or formed from Insulin Receptor/Insuli/IRS1/GRB2/SHC/PTP1B
PTPN1 activates or gives rise to (+) Insulin Receptor/Insulin

Genes (27): AKT1, AKT2, CAV1, CBL, DOK1, EIF4EBP1, FOXO3, GRB10, GRB14, GRB2, HRAS, INPP5D, INS, IRS1, NCK1, NCK2, PDK1, PDPK1, PTPN1, PTPN11, RAPGEF1, RASA1, RPS6KB1, SGK1, SHC1, SOS1, TRIP10